Ligand: dapagliflozin
Type: synthetic organic, approved drug

Targets:
K2P7.1 [KCNK7] (activator, activation; pEC50 4.0; human; PMID 38891889)
Sodium/glucose cotransporter 1 [SLC5A1] (inhibitor, inhibition, non-selective; pIC50 6.4; human; PMID 21398124)
Sodium/glucose cotransporter 2 [SLC5A2] (inhibitor, inhibition, selective; pIC50 9.3; human; PMID 20637636)